NAGS variants cause NAGS deficiency

Organism: Homo sapiens
Source: Reactome R-HSA-9955693

Part of: Diseases of the urea cycle

N-Acetylglutamate Synthase Deficiency (NAGSD) is a rare autosomal recessive urea cycle disorder caused by a deficiency of the mitochondrial enzyme N-acetylglutamate synthase (NAGS). This enzyme is essential for activating carbamoyl phosphate synthetase I (CPS1), the first and rate-limiting enzyme in the urea cycle. Without NAGS, CPS1 is inactive, preventing the initiation of the urea cycle and leading to accumulation of ammonia (hyperammonemia) (Caldovic et al, 2002; Morizono et al, 2004; Caldovic et al, 2010; reviewed in Sancho-Vaello et al, 2016).
References, PMID: 27037498, 12459178, 15050968, 20303810

Steps:

Step 1: NAGS variants don't synthesize N-acetylglutamate
NAGS deficiency (NAGSD, OMIM 23710) is an autosomal recessive disorder that arises due to mutations in the N-acetylglumate synthase (NAGS) gene that catalyzes the production of N-acetylglutamate (NAG) from acetyl-CoA and glutamate (reviewed in Kenneson and Singh, 2020). NAGS is a necessary allosteric activator of the urea cycle enzyme CPS1; in consequence, disease-causing mutations in NAGS and CPS1 lead to phenotypes that are essentially indistinguishable biochemically and clinically. NAGSD and CPS1D are characterized by hyperammonemia due to defects in the ability to convert toxic ammonia to urea, causing lethargy, vomiting, seizures, coma and neurological damage (reviewed in Kenneson and Singh, 2020). Clinically, NAGSD may present neonatally or later in development, with alleles associated with delayed onset generally being less detrimental to enzyme function.
The following variants are annotated as causing NAGS deficiency, either as candidates or members depending on the levels of experimental evidence available. These variants are classified by ClinVar as either pathogenic or likely pathogenic:
Candidates:
NAGS C200R (Schmidt et al, 2005)
NAGS L312P (Caldovic et al, 2007)
NAGS W324* (Haberle, Schmidt et al, 2003)
NAGS S410P (Schmidt et al, 2005)
NAGS T431I (Caldovic et al, 2005; Caldovic et al, 2007)
NAGS R509Q (Caldovic et al, 2005)
NAGS A518T (Schmidt et al, 2005)
Members:
NAGS A279T (Haberle, Schmidt et al, 2003)
NAGS L430P (Haberle, Schmidt et al, 2003; Schmidt et al, 2005)
NAGS E433D (Haberle, Schmidt et al, 2003; Caldovic et al, 2007)
NAGS W484R (Caldovic et al, 2007)
Failed reaction: it does not take place, and no products form. Normal inputs: Ac-CoA + L-Glu
Compartment: mitochondrial matrix
Defective catalyst: NAGS variant dimers, lacking its normal L-glutamate N-acetyltransferase activity, acting on acetyl-CoA as donor (EC 2.3.1.1)
Activated by: L-Arg
Where:
  Ac-CoA = acetyl-CoA(4-)
  L-Glu = L-glutamate(1-)
  NAGS variant dimers = any of NAGS A279T dimer, NAGS L430P dimer, NAGS E433D dimer, NAGS W484R dimer, NAGS L312P dimer, NAGS W324* dimer, NAGS S410P dimer, NAGS T431I dimer, NAGS R509Q dimer, NAGS A518T dimer, NAGS C200R dimer
  NAGS A279T dimer = complex of 2 NAGS A279T
  NAGS L430P dimer = complex of 2 NAGS L430P
  NAGS E433D dimer = complex of 2 NAGS E433D
  NAGS W484R dimer = complex of 2 NAGS W484R
  NAGS L312P dimer = complex of 2 NAGS L312P
  NAGS W324* dimer = complex of 2 NAGS W324*
  NAGS S410P dimer = complex of 2 NAGS S410P
  NAGS T431I dimer = complex of 2 NAGS T431I
  NAGS R509Q dimer = complex of 2 NAGS R509Q
  NAGS A518T dimer = complex of 2 NAGS A518T
  NAGS C200R dimer = complex of 2 NAGS C200R
  L-Arg = L-argininium(1+)
References, PMID: 17421020, 33036647, 12754705, 15878741, 15714518

Participating genes (1): NAGS